Type: protein
Organism: Homo sapiens

Curated causal relations that act on it:
TFCP2 (Alpha-globin transcription factor CP2) increases the expression of [this protein] by transcriptional regulation (indirect).
  Evidence (PMID 20796026; Homo sapiens): Ectopic expression of CP2 led to increased transferrin expression at both the mRNA and protein levels, whereas knockdown of CP2 down-regulated transferrin mRNA and protein expression.

Regulated entity: TF
Identifier: P02787
Protein name: Serotransferrin